Pathway figure: Strategies for precise single base editing
Paper: Development and Application of CRISPR/Cas in Microbial Biotechnology. Wentao Ding, et al. Front Bioeng Biotechnol. 2020;8:711. PMC7338305, F5

Caption: Strategies for precise single base editing. (A) Two-step stuffer-assisted point mutation. In the first step, a 20-nucleotide target genome sequence close to the target is replaced by a heterologous stuffer fragment via homologous recombination. In the second step, the stuffer fragment acts as the target sequence, recognized by a second gRNA, and the original sequence with arbitrary mutation is inserted back. Chr, chromosome. (B) ‘C→T’ mutation through DSB independent pathway. The dCas9 or Cas9 nickase (nCas9, D10A) is fused with cytidine deaminase and uracil DNA glycosylase inhibitor (UGI), and binds to a DNA target. Cytidine deaminase converts the cytidine (‘C’) to uracil (‘U’) in the non-targeted strand, which is protected by UGI from the nucleotide excision repair (NER) pathway. And in the next replication cycle, the ‘G:C’ base pair is repaired to ‘T:A’. (C) ‘A→G’ mutation through DSB independent pathway. The dCas9 or nCas9 is fused with adenosine deaminase and binds to a DNA target. Adenosine deaminase converts the adenosine (‘A’) to hypoxanthine (‘I’) in the non-targeted strand. And in the next replication cycle, the ‘T:A’ base pair is repaired to ‘C:G’.
